Reaction: H+ + 2n NADPH + Acetyl-CoA + n Malonyl-CoA <-> 2n NADP+ + n+1 Coenzyme A + n CO2 + Long-chain fatty acid (SABIO-RK)
Pathways: Fatty acid biosynthesis
KEGG Reaction: R05188
MetaCyc Reaction: FATTY-ACID-SYNTHASE-RXN